MNXR193506: reaction in the MetaNetX namespace

Reaction: acetyl-CoA + alpha-L-Fuc-(1->3)-beta-D-Ribf-(1->4)-[alpha-L-Fuc-(1->2)]-beta-D-Gal-(1->3)-alpha-D-GlcNAc-PP-Und = 3-O-acetyl-alpha-L-Fuc-(1->3)-beta-D-Ribf-(1->4)-[alpha-L-Fuc-(1->2)]-beta-D-Gal-(1->3)-alpha-D-GlcNAc-PP-Und + CoA
Mass and charge balanced.
EC numbers: 2.3.1

The same reaction in each source database:
- MetaCyc RXN-21896: acetyl-CoA + alpha-L-Fuc-(1->3)-beta-D-Ribf-(1->4)-[alpha-L-Fuc-(1->2)]-beta-D-Gal-(1->3)-alpha-D-GlcNAc-PP-Und => coenzyme A + 3-O-acetyl-alpha-L-Fuc-(1->3)-beta-D-Ribf-(1->4)-[alpha-L-Fuc-(1->2)]-beta-D-Gal-(1->3)-alpha-D-GlcNAc-PP-Und
